cytochrome P450 family 29 subfamily A
KEGG ortholog K17952
Symbol: CYP29A

Functional classification
* KEGG Orthology (KO) > Brite Hierarchies > Protein families: metabolism > Cytochrome P450
* Cytochrome P450 > Cytochrome P450, animal type > CYP29 family

Genes in model organisms
* Caenorhabditis elegans (nematode): cyp-29A4, cyp-29A2, cyp-29A3
